A KEGG ortholog group

## Reactions catalysed
NDP-1-epi-valienol 7-phosphate + dTDP-4-amino-4,6-dideoxy-D-glucose <=> dTDP-acarviose-7-phosphate (R11247)

## Pathways
Acarbose and validamycin biosynthesis (map00525)
Metabolic pathways (map01100)
Biosynthesis of secondary metabolites (map01110)

## Modules
Acarbose biosynthesis, sedoheptulopyranose-7P => acarbose (M00814)

This ortholog is glycosyltransferase AcbS.
KEGG ortholog K20430
Symbol: acbS
EC: 2.4.-.-

## Cross-references
COG: COG0297
CAZy: GT5

## References
Zhang CS et al. Biosynthesis of the C(7)-cyclitol moiety of acarbose in Actinoplanes species SE50/110. 7-O-phosphorylation of the initial cyclitol precursor leads to proposal of a new biosynthetic pathway. J Biol Chem 277:22853-62 (2002) doi:10.1074/jbc.M202375200
